MNXR146760: Exo-xylosidase

Reaction: 2 D-xylose (MNXM169454) = Xylobiose (MNXM741545) + H2O (WATER)
Not balanced or not checked.
Compounds:
- D-xylose (MNXM169454; chebi:53455), C5H10O5, charge 0, SMILES OC1OC[C@@H](O)[C@H](O)[C@H]1O
- Xylobiose (MNXM741545; biggM:xylb)
- H2O (WATER; mnx:WATER), H2O, charge 0, SMILES [H]O[H]

The same reaction in each source database:
- BiGG XYLOS3 (Exo-xylosidase): 2 D-Xylose = H2O H2O + Xylobiose
